Pathway figure: Newly recruited CD4+ T-cell soldiers induced to be spies
Paper: T Cells: Soldiers and Spies—The Surveillance and Control of Effector T Cells by Regulatory T Cells. Bruce M. Hall. Clin J Am Soc Nephrol. 2015 Nov 6;10(11):2050-2064. PMC4633791, Figure 4
Automatic matches of the figure's words to Homo sapiens gene names (unchecked): FOXP3, CD4, APC

Caption: Newly recruited CD4+ T-cell soldiers induced to be spies. Professional soldier lineage CD4+CD2−CD127hiFOXP3− T cells can fail to be activated into effector cells when they contact antigen. This figure illustrates four pathways that will be described in order from top to bottom. (1) Anergy is induced when there is no Signal 2, and these cells, when re-exposed to specific antigen with activated antigen-presenting cells (APCs), are not activated and do not proliferate or produce IL-2. This occurs in the absence of inflammation and activated APCs (pathway 1). (2) Induced T regulatory cells (iTregs) are induced by TGF-β and antigen when there is no IL-6 or IL-1β (pathway 2). These cells express FOXP3 and CD25 but can revert to effector T cells, because FOXP3 expressions are not stable. (3) In the mucosa, to induce oral tolerance, TGF-β and antigen can induce Th3 cells that can express FOXP3 (pathway 3). Th3 cells suppress by release of TGF-β. (4) Tr1 cells are induced by repeated culture with antigen and IL-10, which converts the APCs to DC-10 cells (pathway 4). They do not express FOXP3 or CD25 and suppress by release of TGF-β and IL-10.
